Reaction: UDP (MNXM1102130) + 6(F)-alpha-D-galactosylsucrose (MNXM4086) = sucrose (MNXM1104180) + UDP-D-galactose (MNXM741191)
Not balanced or not checked.
Compounds:
- UDP (MNXM1102130; keggG:G10619)
- 6(F)-alpha-D-galactosylsucrose (MNXM4086; chebi:17332), C18H32O16, charge 0, SMILES OC[C@H]1O[C@H](OC[C@H]2O[C@@](CO)(O[C@H]3O[C@H](CO)[C@@H](O)[C@H](O)[C@H]3O)[C@@H](O)[C@@H]2O)[C@H](O)[C@@H](O)[C@H]1O
- sucrose (MNXM1104180; chebi:17992), C12H22O11, charge 0, SMILES OC[C@H]1O[C@@](CO)(O[C@H]2O[C@H](CO)[C@@H](O)[C@H](O)[C@H]2O)[C@@H](O)[C@@H]1O
- UDP-D-galactose (MNXM741191; keggG:G10609)

The same reaction in each source database:
- KEGG: Sucrose + UDP-D-galactose <=> Planteose + UDP

Names: UDP-galactose:sucrose 6F-alpha-D-galactosyltransferase; sucrose 6(F)-alpha-galactosyltransferase
EC numbers: 2.4.1.167 (sucrose 6(F)-alpha-galactosyltransferase)
Source identifiers: KEGG R06130
MetaNetX MNXR147064
